Relations of Homo sapiens SLC22A1 in Recon X, through Pathway Commons
The pairs below are inferred automatically from reactions and complexes. Any citations are for those, not for the pair itself.

SLC22A1 catalyses a step that follows the step catalysed by CBR1 [PMID 8740524, 9187257, 9740676, 12827517, 12883891]; SLC6A4 [PMID 12719981, 12883891]; SLCO1A2 [PMID 2390430, 7586947, 8383921, 8787677, 9187257, 9334206 and 18 more]; SLCO2A1 [PMID 8787677, 9187257, 9334206, 12507753, 12827517, 12883891]; SLCO3A1 [PMID 8787677, 9187257, 9334206, 12507753, 12827517, 12883891]; SLCO4A1 [PMID 8787677, 9187257, 9334206, 12507753, 12827517, 12883891].
SLC22A1 catalyses a step that precedes the step catalysed by AANAT [PMID 8661026, 12883891]; AOC2 [PMID 8920635, 9653080, 11134050, 12883891, 15035803]; AOC3 [PMID 8920635, 9653080, 11134050, 12883891, 15035803]; CBR1 [PMID 8740524, 9187257, 9740676, 12827517, 12883891]; IDO1 [PMID 1061163, 12883891]; INMT [PMID 12883891]; MAOA [PMID 8211186, 8920635, 9260930, 9653080, 11134050, 12883891 and 1 more]; MAOB [PMID 8920635, 9653080, 11134050, 12883891, 15035803]; SLC6A4 [PMID 12719981, 12883891]; SLCO1A2 [PMID 8787677, 9187257, 9334206, 12507753, 12827517, 12883891]; SLCO2A1 [PMID 8787677, 9187257, 9334206, 12507753, 12827517, 12883891]; SLCO3A1 [PMID 8787677, 9187257, 9334206, 12507753, 12827517, 12883891]; SLCO4A1 [PMID 8787677, 9187257, 9334206, 12507753, 12827517, 12883891].
SLC22A1 controls transport of the chemical prostaglandin E2(1-) [PMID 9187257, 12827517, 12883891]; prostaglandin F2alpha(1-) [PMID 9187257, 12827517, 12883891]; serotonin(1+) [PMID 9260930, 12883891, 16788146].